Text mining of the figure suggests these Homo sapiens genes: LYST, TYR

Caption: . Schematic diagram of the network comprising the betalain metabolic pathway and other metabolic pathways in Amaranthus tricolor leaves.
Paper: RNA-sequencing analysis reveals betalains metabolism in the leaf of Amaranthus tricolor L. Shengcai Liu, et al. PLoS One. 2019;14(4):e0216001. PMC6483260, F9
Pathway figure: RNA-sequencing analysis reveals betalains metabolism in the leaf of Amaranthus tricolor L.
